Candidate Homo sapiens genes, from OCR of the figure and alias matching: MMP9, EGFR, GRB2, IK, CDK2, FOS, BCL2, JUN, CAT, EGF

Caption: Naringenin in cancer development. Hepatocellular carcinoma is strongly associated with elevated levels of free radicals such as lipid hydroperoxides (LOOH•), peroxyl radicals (ROO•), and hydroxyl radicals (OH•), leading to the development of lipid peroxidation (LP), oxidative stress and finally to an imbalance of the endogenous antioxidant system. Naringenin (N) inhibits oxidative stress by its intrinsic antioxidant properties and by improving the endogenous antioxidant system. Notably, oxidative stress has been linked to the hepatocarcinogenic process because it is implicated in the activation of mitogen activated protein kinases (MAPKs), nuclear factor-kappa B (NF-κB), or phosphatidylinositol-3-kinase (PI3K/AKT) pathways, increasing the production and activity of metalloprotease 9 (MMP9), which is involved in migration and invasion processes. When toll-like receptors (TLRs) are activated, TRAMP is recruited to activate TRIF; in turn, it promotes transforming growth factor beta-activated kinase 1 (TAK1) activation, which phosphorylates IκB kinase (IKK). Then, IKK promotes NF-κB release via inhibitor κB (IKB) phosphorylation. On the other hand, phospholipase C (PLC) catalyzes phospholipid hydrolysis, generating inositol triphosphate (IP3) and diacylglycerol (DAG); the latter is an activator of protein kinase C (PKC), which can induce the NF-κB pathway in a TRAMP-dependent manner. Then, NF-κB induces the expression of MMP9. Epidermal growth factor (EGF) is highly involved in carcinogenic pathways; it binds to epidermal growth factor receptor (EGFR) promoting Grb2, SOS, Ras, Raf and mitogen-activated protein kinase kinase (MKK) activation, which participates in extracellular signal-regulated protein kinase (ERK), c-Jun N-terminal kinase (JNK) and p38 (MAPK) phosphorylation and activation. Then, MAPKs promote activator protein 1 (AP-1) activation by c-Jun and Fos dimerization. After that, AP-1 induces the expression of MMP9. Alternatively, MAPKs are activated via PI3K/AKT. PI3K produces phosphatidylinositol (3, 4, 5)-trisphosphate (PIP3) from phosphatidylinositol 4,5-bisphosphate (PIP2); PIP3 activates AKT, which promotes MAPK activation in a Ras-dependent pathway. It has been reported that naringenin inhibits MM9 expression and secretion through diminution of p38, JNK, ERK, IKB, and PI3K/AKT phosphorylation as well as NF-κB and AP-1-DNA binding. In addition, naringenin inhibits PKC cytoplasm-to-membrane translocation. Notably, naringenin induces p53 accumulation, leading to p21 expression. Then, p21 inhibits cyclin E/cyclin-dependent kinase 2 (CDK2) complex, which participates in proliferation. p53 accumulation results in naringenin-induced G0/G1 phase arrests. An important mechanism for the elimination of cancer cells is apoptosis. Naringenin induces apoptosis by increased cytochrome c (CYPc) release, as well as BCL2-associated X protein (Bax), BCL2-antagonist/killer 1 (Bak) and Caspase 3 (Cas3) elevation. Additionally, naringenin inhibited B-cell CLL/lymphoma 2 (Bcl-2) an antiapoptotic protein. Two-pore channels (TPCs) are members of the voltage-gated ion channel superfamily localized in acidic calcium (Ca2+) stores and have been implicated in angiogenic processes. Vascular endothelial growth factor (VEGF) and its receptor vascular endothelial growth factor receptor (VEGFR) promotes TPC activation via nicotinic acid adenine dinucleotide phosphate (NAADP); then, Ca2+ is transported to the cytoplasm through TPCs, activating angiogenic signals. Naringenin inhibits VEGF angiogenesis induction blocking NAADP activation and NAADP/TPC association.
Paper: Beneficial effects of naringenin in liver diseases: Molecular mechanisms. Erika Hernández-Aquino, et al. World J Gastroenterol. 2018 Apr 28;24(16):1679-1707. PMC5922990, Figure 7
Pathway figure: Naringenin in cancer development
